Pathway figure: Potential pathway for enhanced invasion upon mechanical stimulation
Paper: Transient mechanical strain promotes the maturation of invadopodia and enhances cancer cell invasion in vitro. Alexander N. Gasparski, et al. J Cell Sci. 2017 Jun 1;130(11):1965-1978. PMC6865334, F8
Automatic matches of the figure's words to Homo sapiens gene names (unchecked): RAC1, PAK1, LIMK1

Caption: Potential pathway for enhanced invasion upon mechanical stimulation. Signaling downstream of integrin β3, through sequential activation of Rac1, PAK1 and LIMK1, results in inhibition of cofilin activity by phosphorylation at the Ser3 position. Upon mechanical stimulation, integrin β3 is downregulated thereby decreasing the levels of downstream kinases. A decrease in the activation of LIMK1 also decreases phosphorylation of cofilin. This leads to an increase in levels of active cofilin producing longer and more-mature invadopodia that enhance cell invasion.
